Pathway figure: Sarcopenia in chronic liver disease: mechanisms and countermeasures
Paper: Sarcopenia in chronic liver disease: mechanisms and countermeasures. Sophie L. Allen, et al. Am J Physiol Gastrointest Liver Physiol. 2021 Mar 1;320(3):G241-G257. PMC8609568, F2

Caption: Molecular regulation of muscle protein turnover. Muscle protein synthesis is regulated by several signals including energy status, amino acids, and growth factors, for example, insulin growth factor-1 (IGF-1). This leads to the activation of phosphoinositide 3-kinase (PI3K). Protein kinase B (Akt) regulates muscle protein turnover through the activation of mammalian target of rapamycin complex 1 (mTORC1) and inhibition of Forkhead box O (FOXO). In turn, the activation of mTORC1 leads to the phosphorylation of translation initiation factor 4E-binding protein 1 (4EBP1) and ribosomal protein S6 kinase (p70S6K) that contribute to muscle protein synthesis. Muscle protein breakdown can be activated by inflammatory cytokines, for example, tumor necrosis factor-α (TNF-α), which subsequently leads to the activation of nuclear factor-κB (NF-κB), myostatin, and the ubiquitin ligase Muscle RING finger-1 (MuRF-1). Furthermore, activation of the ubiquitin proteasome pathway through FOXO can increase MuRF-1 and muscle atrophy-box (MAFbx).
